EC 2.7.11.1: non-specific serine/threonine protein kinase (BRENDA) (part 14 of 28)
Activators (+) in Mus musculus: activated His-tagged Cdc42Hs (stimulates mPAK-3 autophosphorylation and phosphorylation of myelin basic protein by mPAK-3 in vitro) [Bagrodia 1995]; His-tagged Rac (stimulates mPAK-3 autophosphorylation and phosphorylation of myelin basic protein by mPAK-3 in vitro) [Bagrodia 1995]; S6K2 is phosphorylated at T228, T338, and S370 leading to activation, T338 plays the key role [Phin 2003]; insulin induces the phosphorylation of TSSK3, TSSK3 activation by phosphoinositide-dependent kinase-1 PDK1-dependent signalling, phosphorylation at Thr168 activates [Bucko-Justyna 2005]; arachidonic acid (activates in vitro, binds at the autoinhibitory site at the C-terminus) [Mukai 2003]; lysophosphatidic acid (activates isozyme PKNalpha) [Mukai 2003]; phosphorylation of PKN is required for full activation [Mukai 2003]; RhoA (small GTPase, binds to the ACC domain and activates isozymes PKNalpha and PRK2/PKNgamma/PAK-2) [Mukai 2003]; RSK2 is activated by phosphorylation by extracellular signal-regulated kinase 1/2 and phosphoinositide-dependent kinase 1 in response to many growth factors and peptide hormones [Cho 2007]; splicing variant TSSKalpha is stimulated at the CREB/CRE responsive pathway [Wei 2007]; splicing variant TSSKbeta is not stimulated at the CREB/CRE responsive pathway [Wei 2007]; splicing variant TSSKdelta is not stimulated at the CREB/CRE responsive pathway [Wei 2007]; splicing variant TSSKgamma is not stimulated at the CREB/CRE responsive pathway [Wei 2007]; autphosphorylation of Tssk4 at Thr197 is essential to its kinase activity [Wei 2013]; the enzyme is activated by phosphorylation [Fu 2016b]; brain-derived neurotrophic factor (BDNF) [Schael 2013b]; inositol 6-phosphate (specifically induces PACSIN 1 phosphorylation) [Schael 2013b]
Inhibitors (-) in Mus musculus: 1-oleoyl-2-acetylglycerol (inhibits phorbol ester binding) [Valverde 1994]; no inhibition of S6K2 by wortmannin or rapamycin, S6K2 phosphorylation by MEK of S410, S417, and S423 of the autoinhibition domain leads to inhibition of the enzyme [Phin 2003]; PKN possesses an autoinhibitory site at the C-terminal C2 domain, which also binds activating arachidonic acid [Mukai 2003]; kaempferol (an inhibitor of RSK2 invitro and in vivo, and suppresses proliferation and EGF-induced transformation in JB6 Cl41 cells, overview) [Cho 2007]; luteolin (i.e. 2-(3,4-dihydroxyphenyl)-5,7-dihydroxy-4-chromenone, directly inhibits TPL2 activity, luteolin binds to TPL2 in an ATP-competitive manner, binding mode of luteolin, molecular modeling and docking study, overview. Luteolin easily docks to the ATP binding site of TPL2, which is located between the N-lobe and C-lobe of the kinase domain. In a cellular system, phosphorylation of TPL2 is increased by luteolin treatment, and luteolin suppresses TNF-alpha-induced TPL2 activity in JB6 P+ cells) [Kim 2011]; PF670462 (a CK1delta/epsilon kinase inhibitor) [Greer 2014b]; MK2206 (W80A mutation confers resistance to the Akt inhibitor MK2206) [Kearney 2019]
KM in Mus musculus: 0.145 mM for myelin basic protein (pH 7.4, 30°C, recombinant TSSK3) [Bucko-Justyna 2005]
Specific activity in Mus musculus: Cardiac Pak1 activity is markedly increased by transverse aortic constriction in both C57BL/6 and FVBN mice [Mao 2008]
Function in Mus musculus: malfunction (ROCKII knockout mice develop with impaired motor function, ROCKII-deficient dorsal root ganglion neurons are less sensitive to inhibition by Nogo protein or by chondroitin sulfate proteoglycan in vitro, after dorsal root crush injury, the ROCKII-deficient mice recover use of the affected forepaw more quickly than do controls, after the spinal cord injury ROCKII-deficient mice show enhanced local growth of raphespinal axons in the caudal spinal cord and corticospinal axons into the lesion site) [Duffy 2009]; malfunction (LKB1-deficient mice exhibit a developmental block at the double-negative cell stage DN3 to DN4 transition. T-cell-specific deletion of LKB1 results in reduced survival of double-positive thymocytes and impaired generation of both CD4 and CD8 single-positive thymocytes. Disruption of LKB1 not only prevents the activation of AMPK but also impairs the expression of anti-apoptotic protein Bcl-XL. Ectopic expression of either Bcl-XL or the constitutively active AMPK mutant T172D significantly rescues double-positive thymocytes from LKB1 deficiency-induced cell death. Ectopic expression of the constitutively active AMPK mutant restores the expression of Bcl-XL in LKB1-deficient double-positive thymocytes) [Cao 2010]; metabolism (the serine/threonine kinase LKB1 is the main upstream kinase of the AMP-activated protein kinase cascade that senses cellular energy state and adjusts cellular metabolism) [Cao 2010]; physiological function (LKB1 is a serine/threonine kinase that directly activates the energy sensor AMP-activated protein kinase in response to bioenergetic stress, to rising AMP:ATP ratio, and mainly acts as a tumor suppressor that controls cell polarity and proliferation. Cell phenotypes,overview) [Cao 2010]; evolution (MPK38 is a member of the AMPK family) [Seong 2012]; physiological function (MPK38 is functionally linked to the p53 signaling pathway. MPK38 directly associates with p53 without relying on additional proteins in mammalian cells. The C-terminal regulatory domain, residues 270-643, of MPK38 is responsible for p53 binding, while the N-terminal domain is unable to bind p53. Binding is mediated by the the DNA-binding domain and the basic domain, not by the transactivation domain, of p53, MPK38 interaction with p53 deletion mutants, overview. MPK38 acts as a positive regulator of p53, while expression of MPK38 itself has little effect on p53-induced transcription. MPK38 upregulates the expression of p53 targets in a kinase-dependent manner, and it promotes translocation of p53 from cytosol to the nucleus, overview. MPK38 stimulates p53-induced apoptosis and cell cycle arrest) [Seong 2012]
Function in Mus musculus: malfunction (targeted deletion of the tandemly arranged genes Tssk1 and Tssk2 in mouse results in male infertility, with loss of the cytoplasmic chromatoid body-derived ring structure, and with elongating spermatids possessing a collapsed mitochondrial sheath) [Shang 2010]; physiological function (the enzyme is involved in spermatogenesis) [Shang 2010]; malfunction (TPL2 inhibitor suppresses MEK/ERK/p90RSK, MKK4/JNK/c-Jun, and Akt/p70S6K, whereas the phosphorylation of p38 is unchanged) [Kim 2011]; molecular modeling, docking study and structural analysis, homology model for TPL2, overview [Kim 2011]; physiological function (TPL2 regulates MEK and MKK4 without affecting p38 in the TNF-alpha-induced signaling pathway. TPL2 is involved in TNF-alpha-induced COX-2 upregulation) [Kim 2011]; evolution (the enzyme is a member of the testis specific serine/threonine kinase family) [Wei 2013]; self-association of Tssk4 [Wei 2013]; physiological function (Tssk4 kinase activity might be involved in spermiogenesis, Tssk4 is constantly expressed in the whole process of spermiogenesis. The autophosphorylation of Tssk4 at Thr197 is essential to its kinase activity) [Wei 2013]; physiological function (enzyme phosphorylation of PACSIN 1 promotes Rac1-dependent dendritic spine formation in hippocampal neurons) [Schael 2013a]; malfunction (enzyme inhibition disrupts cis-Golgi organization, intraflagellar transport protein 20 distribution, and Golgi-derived microtubule nucleation) [Greer 2014a]; physiological function (the enzyme is required for microtubule nucleation at the Golgi and maintenance of Golgi integrity and promotes ciliogenesis) [Greer 2014a]; evolution the enzyme is a Tssk family member [Fu 2016b]; physiological function phosphorylated/activated testis-specific serine/threonine kinase 4 phosphorylates Crem at Ser117. Phosphorylated Tssk4 might be involved in the process of spermatogenesis [Fu 2016b]; physiological function (CK2-mediated phosphorylation regulates PACSIN 1 function, in vivo relevance of PACSIN 1 phosphorylation in neurons, overview. The majority of vesicle-associated, but not cytosolic, PACSIN 1 is enriched in the phosphoprotein fractions. PACSIN 1 Llpid association is not affected by Ser358 phosphorylation. CK2 phosphorylation of PACSIN 1 leads to a dissociation of the complex upon brain-derived neurotrophic factor, BDNF, treatment and induces Rac1-dependent spine formation in dendrites of hippocampal neurons. Upon BDNF signaling PACSIN 1 is phosphorylated by CK2 which is essential for spine formation. PACSIN 1 phosphorylation disrupts the PACSIN 1-NADRIN-Rac1 complex, which is essential for Rac1 hydrolysis and may explain the loss of spines in the presence of the PACSIN 1 mutant S358A) [Schael 2013b]
Function in Mus musculus: evolution (casein kinase 1delta (CK1dellta) is an evolutionarily conserved serine/threonine kinase) [Greer 2014b]; malfunction (inhibition of casein kinase 1 delta blocks primary ciliogenesis in mouse inner medullary collecting duct cells-3. Mouse embryonic fibroblasts and retinal cells from Csnk1delta-null mice also exhibit ciliogenesis defects. Overexpression of an AKAP450 fragment containing the CK1delta-binding site inhibits Golgi-derived microtubule nucleation, Golgi distribution of intraflagellar transport protein 20 homologue, and ciliogenesis. CK1delta inhibition also alters pericentrosomal or ciliary distribution of several proteins involved in ciliary transport, including centrosomal protein of 290 kDa, pericentriolar material protein 1, and polycystin-2, as well as the Golgi distribution of its binding partner, A-kinase anchor protein 450 (AKAP450). AKAP450 distribution is dispersed by CK1delta inhibition. CK1delta inhibition disrupts cis-Golgi organization, IFT20 distribution, and Golgi-derived microtubule nucleation, CK1delta siRNA significantly increases the Golgi diameter and centrosomeGolgi distance) [Greer 2014b]; physiological function (casein kinase 1delta functions at the centrosome and Golgi to promote ciliogenesis. CK1delta functions to coordinate the positioning and activity of multiple ciliary effectors, such as Rab11a and Rab8a, CEP290, PCM1, and IFT20, to mediate transport of polycystin-2 and other membrane cargo from the Golgi to the basal body and nascent cilium. CK1delta is required for microtubule nucleation at the Golgi and maintenance of Golgi integrity. CK1delta mediates primary ciliogenesis by multiple mechanisms, one involving its centrosomal function and another dependent on its interaction with AKAP450 at the Golgi, where it is important for maintaining Golgi organization and polarized trafficking of multiple factors that mediate ciliary transport. Expression of a truncated derivative containing the CLS displaces full-length CK1delta from the centrosome and decreases ciliary length in control MEFs, suggesting that centrosomal CK1delta has a role in ciliogenesis, structure-function analysis of CK1delta in MEF primary ciliogenesis, overview) [Greer 2014b]; malfunction (several genes including Lef-1, Pax5 and Gata1 in hematopoietic stem cells that are affected by Pim1 deletion) [An 2013b]; physiological function (important role of Pim1 kinase in regulating hematopoietic stem cell (HSC) cell proliferation and survival, and relative role of individual Pim kinase in hematopoietic stem cell functions and regulation, overview. Pim1 might be associated with signal pathway(s) that is different from Pim2 or Pim3, thus having different roles in hematopoiesis) [An 2013b]
Function in Mus musculus: physiological function (the enzyme (ROCK1) is a key regulator of actin cytoskeleton and cell polarity. ROCK1 directly induces the phosphorylation of myosin light chains (MLC) or inactivates the phosphorylated myosin phosphatase-binding subunit (MYPT), thereby directly or indirectly increases MLC phosphorylation. The ROCK1/MLC/actin pathway regulated by nonmuscle myosin heavy chain IIA (NMMHC IIA) might be a potential mechanism for exosome release. NMMHC IIA might affect the release of exosomes by triggering the ROCK1/MLC/actin signaling pathway) [Lv 2020]; physiological function (the enzyme regulates essential biological processes such as cell survival, growth, and metabolism) [Kearney 2019]; physiological function (the enzyme (CK1delta) is the key regulator of circadian rhythms in vivo) [Eng 2017]
Expression in Mus musculus: up-regulated (Pim1 mRNA is upregulated by interleukin-3, interleukin-6 and TPO. In contrast, Pim2 and Pim3 mRNA expression is not changed with these cytokines) [An 2013b]
Localisation in Mus musculus: cytoplasm (in COS cells transfected with Kiz-1 complementary DNA and in the immortalized olfactory epithelial cells, Kiz-1 is found mainly in the cytoplasm, but in neurons of the adult brain, it resides also in the nucleus) [Bernard 1994]; nucleus (in neurons of the adult brain it resides in cytoplasm and also in the nucleus) [Bernard 1994]; membrane (phosphorylation of the hydrophobic motif at the extreme C terminus of PKB gamma may facilitate translocation of the kinase to the membrane) [Brodbeck 2001]; membrane (the enzyme contains membrane localization signals) [Valverde 1994]; nucleus [Wang 2001a, Wang 2000, Cho 2007]; cytoplasm [Wang 2000, Schael 2013b]; nucleus (HIPK2 can be covalently modified by SUMO-1, which directs its localization to nuclear speckles) [Kim 1999]; kinetochore (kinetochore localization of murine Bub1 is required for normal mitotic timing and checkpoint response to spindle damage) [Taylor 1997]; ribosome [Phin 2003]; cytosol (low activity) [Lambourne 2005]; membrane (mainly) [Lambourne 2005]; microtubule [Lambourne 2005]; cytoplasm (associated with the cytoplasmic chromatoid body-derived ring structure) [Shang 2010]; membrane [Schael 2013b]; centrosome [Greer 2014b]; Golgi apparatus [Greer 2014b]
Source tissue in Mus musculus: brain (in adult brain Kiz-1 is expressed exclusively in neurons, not in astrocytes or oligodendrocytes. In the developing embryo, Kiz-1 is expressed in all tissues) [Bernard 1994]; nervous system (developing) [Cheng 1995]; trophoblast (giant cell) [Cheng 1995]; brain [Proschel 1995, Burbelo 1999, Duffy 2009, Schael 2013b, Akizuki 2018]; nervous system (high expression levels in the spinal cord and the cranial nerve and dorsal root ganglia) [Proschel 1995]; spinal cord [Proschel 1995, Burbelo 1999, Duffy 2009]; embryo [Dong 1999, Burbelo 1999, Kurioka 1998]; testis [Dong 1999, Stairs 1998, Spiridonov 2005, Shang 2010, Wei 2013, Fu 2016a]; thymus [Shima 1998, Cao 2010]; testis (accumulates in late zygotene and pachytene spermatocytes and is present along synapsed meiotic chromosomes, localizes along the unsynapsed axes of X and Y chromosomes in pachytene spermatocytes) [Flaggs 1997]; central nervous system [Burbelo 1999]; nervous system [Burbelo 1999]; fibroblast [Bagrodia 1995, Pangilinan 1997, Cho 2007]; hematopoietic cell [Wang 2000, An 2013b]; cell culture (rat BUB1 mRNA accumulation correlates with the proliferation status of cells in culture) [Pangilinan 1997]; no expression in nondividing tissues [Davenport 1999]; spleen [Davenport 1999, Wei 2007, Cao 2010, An 2013b]; gastrointestinal tract [Stairs 1998]; testis (testis-specific serine-threonine kinase 3, i.e. TSSK3) [Bucko-Justyna 2005]; 3T3-L1 cell (isozyme PKNalpha) [Mukai 2003]; keratinocyte (isozyme PRK2/PKNgamma/PAK-2) [Mukai 2003]; isozymes show different tissue distribution [Mukai 2003]; NIH-3T3 cell (isozyme PKNalpha) [Mukai 2003]; brain (distribution in brain regions, overview) [Lambourne 2005]; spermatid (head of spermatid) [Spiridonov 2005]; JB6 Cl41 cell [Cho 2007]; MEF cell [Cho 2007, Greer 2014a, Greer 2014b]; heart (high expression level of splicing variant alpha of the testis specific serine/threonine kinase) [Wei 2007]; heart (high expression level of splicing variant beta of the testis specific serine/threonine kinase) [Wei 2007]; heart (high expression level of splicing variant delta of the testis specific serine/threonine kinase) [Wei 2007]; heart (high expression level of splicing variant gamma of the testis specific serine/threonine kinase) [Wei 2007]; testis (high expression level of splicing variant alpha of the testis specific serine/threonine kinase) [Wei 2007]; testis (high expression level of splicing variant beta of the testis specific serine/threonine kinase) [Wei 2007]
Source tissue in Mus musculus: testis (high expression level of splicing variant delta of the testis specific serine/threonine kinase) [Wei 2007]; testis (high expression level of splicing variant gamma of the testis specific serine/threonine kinase) [Wei 2007]; Sertoli cell (sertoli cell culture SerW3 is used) [Brauksiepe 2008]; brain (expression detected by RT-PCR) [Garland 2008]; cerebral cortex (MAST3 shows selective expression in striatum and cortex as determined by in situ hybridization) [Garland 2008]; corpus striatum (MAST3 shows selective expression in striatum and cortex as determined by in situ hybridization) [Garland 2008]; heart (expression detected by RT-PCR) [Garland 2008]; kidney (expression detected by RT-PCR) [Garland 2008]; liver (expression detected by RT-PCR) [Garland 2008]; lung (expression detected by RT-PCR) [Garland 2008]; oligodendrocyte (MAST4 shows selective expression in oligodendrozytes) [Garland 2008]; skeletal muscle (expression detected by RT-PCR) [Garland 2008]; spleen (expression detected by RT-PCR) [Garland 2008]; testis (expression detected by RT-PCR) [Garland 2008]; lung [Li 2008]; HaCaT cell [Jung 2008]; HEK-293 cell [Jung 2008]; HEK-293T cell [Jung 2008]; SK-N-BE(2) cell [Jung 2008]; heart [Mao 2008]; NIH-3T3 cell [Densham 2009]; LKB1 is expressed in multiple tissues [Cao 2010]; thymocyte [Cao 2010]; spermatid (accumulation of TSSK1 and TSSK2 in elongating spermatids, together with the testis-specific kinase substrate, in a ring-shaped structure around the base of the flagellum and in a cytoplasmic satellite. At later steps of spermatid differentiation, the ring is found at the caudal end of the newly formed mitochondrial sheath. TSSK1- and TSSK2-dependent functions of a transformed CB in post-meiotic cytodifferentiation of spermatids,overview) [Shang 2010]; epidermis [Kim 2011]; JB6 cell (tumour-promotion-sensitive P+) [Kim 2011]; Tssk4 is constantly expressed in the whole process of spermiogenesis [Wei 2013]; testis (in testis, mouse Tssk4 has four alternatively splicing variants at the transcriptional level) [Wei 2013]; testis the enzyme Tssk4 exists both in phosphorylated and unphosphorylated status dependent on the developmental status of testis. Colocalization with the Cre-responsive element modulator, Crem, in testis, but not with Cre-responsive element binding, Creb [Fu 2016b]; hippocampus [Schael 2013b]; neuron (primary hippocampal neurons) [Schael 2013b]; fibroblast (embryonic) [Greer 2014b]; hTERT-RPE1 cell [Greer 2014b]
Source tissue in Mus musculus: kidney (inner medullary collecting duct cells-3) [Greer 2014b]; microglia [Lv 2020]; 3T3-L1 cell [Kearney 2019]; adipocyte [Kearney 2019]
Post-translational modification in Mus musculus: phosphoprotein (GST-Limk1-fusion protein can autophosphorylate on serine, tyrosine and threonine residues in vitro) [Proschel 1995]; phosphoprotein (regulatory phosphorylation sites in the activation loop and in the C-terminal hydrophobic domain, Thr305 and Ser472) [Brodbeck 2001]; phosphoprotein (two splice variants of protein kinase B gamma have different regulatory capacity depending on the presence or absence of the regulatory phosphorylation site Ser472 in the carboxyl-terminal hydrophobic domain, activation of PKB gamma 1 requires phosphorylation at a single regulatory site Thr305) [Brodbeck 2001]; phosphoprotein (Chk2 is rapidly phosphorylated and activated in response to replication blocks and DNA damage) [Matsuoka 1998]; phosphoprotein (autophosphorylation) [Bagrodia 1995, Maucuer 1997]; phosphoprotein (phosphorylation of S6K2 is regulated via interdependent steps, overview, S6K2 is phosphorylated at T228 by PDK1 and at T338, playing the key role, and at S370, leading to activation, phosphorylation of S410, S417, and S423 of the autoinhibition domain by MEK leads to inhibition of the enzyme) [Phin 2003]; phosphoprotein (TSSK3 performs autophosphorylation, TSSK3 is phosphorylated at Thr168 of the T-loop by recombinant Myc-tagged catalytic subunit of phosphoinositide-dependent kinase-1 leading to activation of TSSK3, TSSK3 can also be phosphorylated by cAMP-dependent protein kinase PKA, EC 2.7.11.11, but not by protein kinase B) [Bucko-Justyna 2005]; phosphoprotein (phosphorylation is required for full activation) [Mukai 2003]; phosphoprotein (RSK2 is activated by phosphorylation by extracellular signal-regulated kinase 1/2 and phosphoinositide-dependent kinase 1 in response to many growth factors and peptide hormones) [Cho 2007]; phosphoprotein (Stk33 is able to perform autophosphorylation) [Brauksiepe 2008]; phosphoprotein (the enzyme performs autophosphorylation) [Seong 2012]; phosphoprotein (phosphorylation of TPL2 is increased by luteolin treatment and inhibits the enzyme activity) [Kim 2011]; phosphoprotein [Wei 2013]; phosphoprotein (autophosphorylation of Tssk4 at Th197 in the T-loop region is essential to its kinase activity) [Wei 2013]; phosphoprotein the enzyme is activated by phosphorylation [Fu 2016b]; phosphoprotein (Serine 474 phosphorylation is essential for maximal Akt2 kinase activity in adipocytes. Ser474 phosphorylation is a driver of Akt substrate specificity) [Kearney 2019]; phosphoprotein (regulation of CK1delta activity by proline-directed kinases. Relevance of this regulation in the control of a key CK1delta substrate, the PER2 protein) [Eng 2017]
Variants in Mus musculus: mutation of residue D460 within the IHRDL motif abolishes kinase activity [Proschel 1995]; T256A (the conditional IPTG inducible expression of wild type Sgk, but not of the kinase dead mutant T256A Sgk, protects Con8 mammary epithelial tumor cells from serum starvation-induced apoptosis) [Leong 2003]; T256A/S422A (unlike the wild-type enzyme the phosphorylation site mutant has no effect on cell survival) [Leong 2003]; S370A (site-directed mutagenesis, S6K2 mutant is inactive) [Phin 2003]; S370D (site-directed mutagenesis, S6K2 mutant is inactive) [Phin 2003]; T228A (site-directed mutagenesis, S6K2 mutant shows reduced activation compared to the wild-type enzyme) [Phin 2003]; T228A/T338E (site-directed mutagenesis, S6K2 mutant is inactive) [Phin 2003]; T228E (site-directed mutagenesis, S6K2 mutant shows highly reduced activation compared to the wild-type enzyme) [Phin 2003]; T338E (site-directed mutagenesis, S6K2 mutant is fully active and rapamycin-resistant, while the S6K1 mutant is inactive) [Phin 2003]; K39R (site-directed mutagenesis, inactive mutant) [Bucko-Justyna 2005]; S166A (site-directed mutagenesis, mutation of a T-loop residue, highly reduced kinase activity compared to the wild-type TSSK3, no autophosphorylation) [Bucko-Justyna 2005]; S166D (site-directed mutagenesis, mutation of a T-loop residue, reduced kinase activity compared to the wild-type TSSK3, no autophosphorylation) [Bucko-Justyna 2005]; S166G (site-directed mutagenesis, mutation of a T-loop residue, highly reduced kinase activity compared to the wild-type TSSK3, no autophosphorylation) [Bucko-Justyna 2005]; T168A (site-directed mutagenesis, mutation of a T-loop residue, inactive TSSK3 mutant, no autophosphorylation) [Bucko-Justyna 2005]; T168D (site-directed mutagenesis, mutation of a T-loop residue, unaltered kinase activity and reduced autophosphorylation compared to the wild-type TSSK3) [Bucko-Justyna 2005]; naturally occurring V717I mutation of the amyloid precursor protein APP in a CT100 fragment of patients suffering from Alzheimer's disease leads to augmented age-dependent tau phosphorylation, followed by increased activation status of mitogen-activated protein kinase family members, e.g. ERK1/2, p38, and c-Jun NH2-terminal kinase, compared to the wild-type organism, naturally occurring V337M mutation of tau protein of patients suffering from Alzheimer's disease leads to age-dependent memory deficits [Lambourne 2005]; construction of SSTK knockout mice showing impaired sperm motility and morphology resulting in male sterility, a DNA condensation defect in SSTK null mutants occurred in elongating spermatids at a step in spermiogenesis coincident with chromatin displacement of histones by transition proteins [Spiridonov 2005]

References:
[Bernard 1994] Bernard, O.; Ganiatsas, S.; Kannourakis, G.; Dringen, R. Kiz-1, a protein with LIM zinc finger and kinase domains, is expressed mainly in neurons (1994), Cell Growth Differ., 5, 1159-1171.
[Cheng 1995] Cheng, A.K.; Robertson, E.J. The murine LIM-kinase gene (limk) encodes a novel serine threonine kinase expressed predominantly in trophoblast giant cells and the developing nervous system (1995), Mech. Dev., 52, 187-197.
[Proschel 1995] Proschel, C.; Blouin, M.J.; Gutowski, N.J.; Ludwig, R.; Noble, M. Limk1 is predominantly expressed in neural tissues and phosphorylates serine, threonine and tyrosine residues in vitro (1995), Oncogene, 11, 1271-1281.
[Dong 1999] Dong, L.Q.; Zhang, R.B.; Langlais, P.; He, H.; Clark, M.; Zhu, L.; Liu, F. Primary structure, tissue distribution, and expression of mouse phosphoinositide-dependent protein kinase-1, a protein kinase that phosphorylates and activates protein kinase Czeta (1999), J. Biol. Chem., 274, 8117-8122.
[Leong 2003] Leong, M.L.; Maiyar, A.C.; Kim, B.; O'Keeffe, B.A.; Firestone, G.L. Expression of the serum- and glucocorticoid-inducible protein kinase, Sgk, is a cell survival response to multiple types of environmental stress stimuli in mammary epithelial cells (2003), J. Biol. Chem., 278, 5871-5882.
[Brodbeck 2001] Brodbeck, D.; Hill, M.M.; Hemmings, B.A. Two splice variants of protein kinase B gamma have different regulatory capacity depending on the presence or absence of the regulatory phosphorylation site serine 472 in the carboxyl-terminal hydrophobic domain (2001), J. Biol. Chem., 276, 29550-29558.
[Valverde 1994] Valverde, A.M.; Sinnett-Smith, J.; Van Lint, J.; Rozengurt, E. Molecular cloning and characterization of protein kinase D: a target for diacylglycerol and phorbol esters with a distinctive catalytic domain (1994), Proc. Natl. Acad. Sci. USA, 91, 8572-8576.
[Shima 1998] Shima, H.; Pende, M.; Chen, Y.; Fumagalli, S.; Thomas, G.; Kozma, S.C. Disruption of the p70(s6k)/p85(s6k) gene reveals a small mouse phenotype and a new functional S6 kinase (1998), EMBO J., 17, 6649-6659.
[Flaggs 1997] Flaggs, G.; Plug, A.W.; Dunks, K.M.; Mundt, K.E.; Ford, J.C.; Quiggle, M.R.; Taylor, E.M.; Westphal, C.H.; Ashley, T.; Hoekstra, M.F.; Carr, A.M. Atm-dependent interactions of a mammalian chk1 homolog with meiotic chromosomes (1997), Curr. Biol., 7, 977-986.
[Matsuoka 1998] Matsuoka, S.; Huang, M.; Elledge, S.J. Linkage of ATM to cell cycle regulation by the Chk2 protein kinase (1998), Science, 282, 1893-1897.
[Burbelo 1999] Burbelo, P.D.; Kozak, C.A.; Finegold, A.A.; Hall, A.; Pirone, D.M. Cloning, central nervous system expression and chromosomal mapping of the mouse PAK-1 and PAK-3 genes (1999), Gene, 232, 209-215.
[Bagrodia 1995] Bagrodia, S.; Taylor, S.J.; Creasy, C.L.; Chernoff, J.; Cerione, R.A. Identification of a mouse p21Cdc42/Rac activated kinase (1995), J. Biol. Chem., 270, 22731-22737.
[Maucuer 1997] Maucuer, A.; Ozon, S.; Manceau, V.; Gavet, O.; Lawler, S.; Curmi, P.; Sobel, A. KIS is a protein kinase with an RNA recognition motif (1997), J. Biol. Chem., 272, 23151-23156.
[Wang 2001a] Wang, Y.; Hofmann, T.G.; Runkel, L.; Haaf, T.; Schaller, H.; Debatin, K.; Hug, H. Isolation and characterization of cDNAs for the protein kinase HIPK2 (2001), Biochim. Biophys. Acta, 1518, 168-172.
[Wang 2000] Wang, W.; Link, V.; Green, J.M. Identification and cloning of a CD43-associated serine/threonine kinase (2000), Cell. Immunol., 205, 34-39.
[Kim 1999] Kim, Y.H.; Choi, C.Y.; Kim, Y. Covalent modification of the homeodomain-interacting protein kinase 2 (HIPK2) by the ubiquitin-like protein SUMO-1 (1999), Proc. Natl. Acad. Sci. USA, 96, 12350-12355.
[Taylor 1997] Taylor, S.S.; McKeon, F. Kinetochore localization of murine Bub1 is required for normal mitotic timing and checkpoint response to spindle damage (1997), Cell, 89, 727-735.
[Pangilinan 1997] Pangilinan, F.; Li, Q.; Weaver, T.; Lewis, B.C.; Dang, C.V.; Spencer, F. Mammalian BUB1 protein kinases: map positions and in vivo expression (1997), Genomics, 46, 379-388.
[Davenport 1999] Davenport, J.W.; Fernandes, E.R.; Harris, L.D.; Neale, G.A.; Goorha, R. The mouse mitotic checkpoint gene bub1b, a novel bub1 family member, is expressed in a cell cycle-dependent manner (1999), Genomics, 55, 113-117.
[Stairs 1998] Stairs, D.B.; Perry Gardner, H.; Ha, S.I.; Copeland, N.G.; Gilbert, D.J.; Jenkins, N.A.; Chodosh, L.A. Cloning and characterization of Krct, a member of a novel subfamily of serine/threonine kinases (1998), Hum. Mol. Genet., 7, 2157-2166.
[Kurioka 1998] Kurioka, K.; Nakagawa, K.; Denda, K.; Miyazawa, K.; Kitamura, N. Molecular cloning and characterization of a novel protein serine/threonine kinase highly expressed in mouse embryo (1998), Biochim. Biophys. Acta, 1443, 275-284.
[Phin 2003] Phin, S.; Kupferwasser, D.; Lam, J.; Lee-Fruman, K.K. Mutational analysis of ribosomal S6 kinase 2 shows differential regulation of its kinase activity from that of ribosomal S6 kinase 1 (2003), Biochem. J., 373, 583-591.
[Bucko-Justyna 2005] Bucko-Justyna, M.; Lipinski, L.; Burgering, B.M.; Trzeciak, L. Characterization of testis-specific serine-threonine kinase 3 and its activation by phosphoinositide-dependent kinase-1-dependent signalling (2005), FEBS J., 272, 6310-6323.
[Mukai 2003] Mukai, H. The structure and function of PKN, a protein kinase having a catalytic domain homologous to that of PKC (2003), J. Biochem., 133, 17-27.
[Lambourne 2005] Lambourne, S.L.; Sellers, L.A.; Bush, T.G.; Choudhury, S.K.; Emson, P.C.; Suh, Y.H.; Wilkinson, L.S. Increased tau phosphorylation on mitogen-activated protein kinase consensus sites and cognitive decline in transgenic models for Alzheimer's disease and FTDP-17: evidence for distinct molecular processes underlying tau abnormalities (2005), Mol. Cell. Biol., 25, 278-293.
[Spiridonov 2005] Spiridonov, N.A.; Wong, L.; Zerfas, P.M.; Starost, M.F.; Pack, S.D.; Paweletz, C.P.; Johnson, G.R. Identification and characterization of SSTK, a serine/threonine protein kinase essential for male fertility (2005), Mol. Cell. Biol., 25, 4250-4261.
[Cho 2007] Cho, Y.Y.; Yao, K.; Kim, H.G.; Kang, B.S.; Zheng, D.; Bode, A.M.; Dong, Z. Ribosomal S6 kinase 2 is a key regulator in tumor promoter induced cell transformation (2007), Cancer Res., 67, 8104-8112.
[Wei 2007] Wei, Y.; Fu, G.; Hu, H.; Lin, G.; Yang, J.; Guo, J.; Zhu, Q.; Yu, L. Isolation and characterization of mouse testis specific serine/threonine kinase 5 possessing four alternatively spliced variants (2007), J. Biochem. Mol. Biol., 40, 749-756.
[Brauksiepe 2008] Brauksiepe, B.; Mujica, A.O.; Herrmann, H.; Schmidt, E.R. The Serine/threonine kinase Stk33 exhibits autophosphorylation and phosphorylates the intermediate filament protein Vimentin (2008), BMC Biochem., 9, 25.
[Garland 2008] Garland, P.; Quraishe, S.; French, P.; OConnor, V. Expression of the MAST family of serine/threonine kinases (2008), Brain Res., 1195, 12-19.
[Li 2008] Li, L.F.; Liao, S.K.; Huang, C.C.; Hung, M.J.; Quinn, D.A. Serine/threonine kinase-protein kinase B and extracellular signal-regulated kinase regulate ventilator-induced pulmonary fibrosis after bleomycin-induced acute lung injury: a prospective, controlled animal experiment (2008), Crit. Care, 12, R103.
[Jung 2008] Jung, H.; Seong, H.A.; Ha, H. Murine protein serine/threonine kinase 38 activates apoptosis signal-regulating kinase 1 via Thr838 phosphorylation (2008), J. Biol. Chem., 283, 34541-34553.
[Mao 2008] Mao, K.; Kobayashi, S.; Jaffer, Z.M.; Huang, Y.; Volden, P.; Chernoff, J.; Liang, Q. Regulation of Akt/PKB activity by P21-activated kinase in cardiomyocytes (2008), J. Mol. Cell. Cardiol., 44, 429-434.
[Duffy 2009] Duffy, P.; Schmandke, A.; Schmandke, A.; Sigworth, J.; Narumiya, S.; Cafferty, W.B.; Strittmatter, S.M. Rho-associated kinase II (ROCKII) limits axonal growth after trauma within the adult mouse spinal cord (2009), J. Neurosci., 29, 15266-15276.
[Densham 2009] Densham, R.M.; ONeill, E.; Munro, J.; Koenig, I.; Anderson, K.; Kolch, W.; Olson, M.F. MST kinases monitor actin cytoskeletal integrity and signal via c-Jun N-terminal kinase stress-activated kinase to regulate p21Waf1/Cip1 stability (2009), Mol. Cell. Biol., 29, 6380-6390.
[Cao 2010] Cao, Y.; Li, H.; Liu, H.; Zheng, C.; Ji, H.; Liu, X. The serine/threonine kinase LKB1 controls thymocyte survival through regulation of AMPK activation and Bcl-XL expression (2010), Cell Res., 20, 99-108.
[Seong 2012] Seong, H.; Ha, H. Murine protein serine-threonine kinase 38 activates p53 function through Ser 15 phosphorylation (2012), J. Biol. Chem., 287, 20797-20810.
[Shang 2010] Shang, P.; Baarends, W.; Hoogerbrugge, J.; Ooms, M.; Van Cappellen, W.; De Jong, A.; Dohle, G.; Van Eenennaam, H.; Gossen, J.; Grootegoed, J. Functional transformation of the chromatoid body in mouse spermatids requires testis-specific serine/threonine kinases (2010), J. Cell Sci., 123, 331-339.
[Kim 2011] Kim, J.; Son, J.; Jang, Y.; Lee, D.; Kang, N.; Jung, S.; Heo, Y.; Lee, K.; Lee, H. Luteolin, a novel natural inhibitor of tumor progression locus 2 serine/threonine kinase, inhibits tumor necrosis factor-alpha-induced cyclooxygenase-2 expression in JB6 mouse epidermis cells (2011), J. Pharmacol. Exp. Ther., 338, 1013-1022.
[Wei 2013] Wei, Y.; Wang, X.; Fu, G.; Yu, L. Testis specific serine/threonine kinase 4 (Tssk4) maintains its kinase activity by phosphorylating itself at Thr-197 (2013), Mol. Biol. Rep., 40, 439-447.
[Fu 2016a] Fu, G.; Wei, Y.; Wang, X.; Yu, L. Phosphorylated testis-specific serine/threonine kinase 4 may phosphorylate Crem at Ser-117 (2016), Biosci. Biotechnol. Biochem., 80, 1088-1094.
[Schael 2013a] Schael, S.; Nuechel, J.; Mueller, S.; Petermann, P.; Kormann, J.; Perez-Otano, I.; Martinez, S.; Paulsson, M.; Plomann, M. Casein kinase 2 phosphorylation of protein kinase C and casein kinase 2 substrate in neurons (PACSIN) 1 protein regulates neuronal spine formation (2013), J. Biol. Chem., 288, 9303-9312.
[Greer 2014a] Greer, Y.; Westlake, C.; Gao, B.; Bharti, K.; Shiba, Y.; Xavier, C.; Pazour, G.; Yang, Y.; Rubin, J. Casein kinase 1delta functions at the centrosome and Golgi to promote ciliogenesis (2014), Mol. Biol. Cell, 25, 1629-1640.
[Fu 2016b] Fu, G.; Wei, Y.; Wang, X.; Yu, L. Phosphorylated testis-specific serine/threonine kinase 4 may phosphorylate Crem at Ser-117 (2016), Biosci. Biotechnol. Biochem., 80, 1088-1094 .
[Schael 2013b] Schael, S.; Nuechel, J.; Mueller, S.; Petermann, P.; Kormann, J.; Perez-Otano, I.; Martinez, S.; Paulsson, M.; Plomann, M. Casein kinase 2 phosphorylation of protein kinase C and casein kinase 2 substrate in neurons (PACSIN) 1 protein regulates neuronal spine formation (2013), J. Biol. Chem., 288, 9303-9312 .
[Greer 2014b] Greer, Y.; Westlake, C.; Gao, B.; Bharti, K.; Shiba, Y.; Xavier, C.; Pazour, G.; Yang, Y.; Rubin, J. Casein kinase 1delta functions at the centrosome and Golgi to promote ciliogenesis (2014), Mol. Biol. Cell, 25, 1629-1640 .
[An 2013b] An, N.; Lin, Y.; Mahajan, S.; Kellner, J.; Wang, Y.; Li, Z.; Kraft, A.; Kang, Y. Pim1 serine/threonine kinase regulates the number and functions of murine hematopoietic stem cells (2013), Stem Cells, 31, 1202-1212 .
[Akizuki 2018] Akizuki, K.; Toyama, T.; Yamashita, M.; Sugiyama, Y.; Ishida, A.; Kameshita, I.; Sueyoshi, N. Facile preparation of highly active casein kinase 1 using Escherichia coli constitutively expressing lambda phosphatase (2018), Anal. Biochem., 549, 99-106 .
[Lv 2020] Lv, Y.; Chen, J.; Hu, J.; Qian, Y.; Kong, Y.; Fu, L. Nonmuscle myosin heavy chain IIA-mediated exosome release via regulation of the Rho-associated kinase 1/myosin light chains/actin pathway (2020), Front. Pharmacol., 11, 598592 .
[Kearney 2019] Kearney, A.; Cooke, K.; Norris, D.; Zadoorian, A.; Krycer, J.; Fazakerley, D.; Burchfield, J.; James, D. Serine 474 phosphorylation is essential for maximal Akt2 kinase activity in adipocytes (2019), J. Biol. Chem., 294, 16729-16739 .
[Eng 2017] Eng, G.; Ediso, E.; Virshup, D. Site-specific phosphorylation of casein kinase 1 delta (CK1delta) regulates its activity towards the circadian regulator PER2 (2017), PLoS ONE, 12, e0177834 .